Class: ion channel

Ligands:
Endogenous: Ca2+ (inhibitor, non-selective; human; blocked by raising external Ca2+)
Approved drug: flufenamic acid (inhibitor, non-selective; human)
carbenoxolone (inhibitor, non-selective; human)
octanol (inhibitor, non-selective; human)

Target: Cx31.9
Family: Connexins and Pannexins
Genes: human GJD3; mouse Gjd3; rat Gjd3